Causal activity model. Organism: Danio rerio.

1. activity of nherf1a
   is causally upstream of or within step 3 (otolith development) [PMID 30863428]; step 2 (detection of mechanical stimulus involved in sensory perception of sound) [PMID 30863428]
2. detection of mechanical stimulus involved in sensory perception of sound
   occurs in: inner ear
3. otolith development
   occurs in: sagitta

Gene products: nherf1a

Model: ZDB-PUB-190314-11 slc9a3r1a hearing, otolith